2,4-D (cpd02301) in ModelSEED biochemistry

formula C8H5Cl2O3, charge -1, mass 219.0; SMILES O=C([O-])COc1ccc(Cl)cc1Cl; InChIKey OVSKIKFHRZPJSS-UHFFFAOYSA-M

Synonyms: (2,4-dichlorophenoxy)acetate; 2,4-Dichlorophenoxyacetate; 2,4-Dichlorophenoxyacetic acid; 2,4-dichlorophenoxyacetate; 2,4-dichlorophenoxyacetic acid

KEGG C03664; MetaCyc CPD-9009; ChEBI 19351

Consumed in:
- O2 + 2-Oxoglutarate + 2,4-D => CO2 + Succinate + Glyoxalate + 2,4-Dichlorophenol (rxn03719, EC 1.14.11.-)
- H+ + 2,4-D + 2 e- <=> Cl- + 4-CPA (rxn06927, EC 1.97.1.-)